CellML model, repository yid164/Project-Design-and-Implementation: A Model For Human Ventricular Tissue - M-cell variant

Publication: PMID 14656705

This variant of the model was created by Penny Noble of Oxford University, and represents the parameters given for the M-cell variant in Ten Tusscher et al. 2004. A stimulus protocol component has been added to the model to allow simulation of trains of action potentials. This file is known to run in OpenCell and COR. This model is also associated with a OpenCell session file.
This model is valid CellML and has full unit consistency.
Cardiac arrhythmias and sudden cardiac death are amongst the most common causes of premature death in the devloped world. However despite their prevalance, they remain relatively poorly understood. Mathematical models, which capture the function of the beating human heart, play an important role in cardiac research. In part this is because practical experiments on human hearts are limited, and animal hearts may differ significantly in their anatomy and physiology relative to the human heart. In addition, cardiac arrhythmias are three dimensional phenomena, while experimental observations are mainly limited to surface recordings.
Existing mathematical models of human ventricular cells include:
Priebe and Beuckelmann, Electrophysiological Model of the Human Ventricular Myocyte, 1998; and
Bernus et al. A Computationally Efficient Electrophysiological Model of Human Ventricular Cells, 2002.
However, these models have their limitations, such as the fact that several of the equations are based on animal data. The aim of the 2004 study by ten Tusscher et al., is to develop a new model for human ventricular cells that is based on recent experimental data and that is computationally efficient for large-scale spatial simulations. A schematic diagram of the model can be seen in the figure below.
The complete original paper reference is cited below:
A model for human ventricular tissue, K.H.W.J. ten Tusscher, D. Noble, P.J. Noble, and A.V. Panfilov, 2004, American Journal of Physiology , 286, H1573-H1589. PubMed ID: 14656705

Component membrane
  values: V = -86.2 millivolt, R = 8314.47 joule per mole kelvin, T = 310 kelvin, F = 96485.3 coulomb per millimole, Cm = 0.185 microF, V_c = 0.016404 micrometre3
  d(V)/dtime = (-1) / 1 * (i_K1 + i_to + i_Kr + i_Ks + i_CaL + i_NaK + i_Na + i_b_Na + i_NaCa + i_b_Ca + i_p_K + i_p_Ca + i_Stim)
  i_Stim = Istim
Component reversal_potentials
  values: P_kna = 0.03
  E_Na = R * T / F * ln(Na_o / Na_i)
  E_K = R * T / F * ln(K_o / K_i)
  E_Ks = R * T / F * ln((K_o + P_kna * Na_o) / (K_i + P_kna * Na_i))
  E_Ca = 0.5 * R * T / F * ln(Ca_o / Ca_i)
Component inward_rectifier_potassium_current
  values: g_K1 = 5.405 nanoS per picoF
  alpha_K1 = 0.1 / (1 + exp(0.06 * (V - E_K - 200)))
  beta_K1 = (3 * exp(0.0002 * (V - E_K + 100)) + exp(0.1 * (V - E_K - 10))) / (1 + exp((-0.5) * (V - E_K)))
  xK1_inf = alpha_K1 / (alpha_K1 + beta_K1)
  i_K1 = g_K1 * xK1_inf * sqrt(K_o / 5.4) * (V - E_K)
Component rapid_time_dependent_potassium_current
  values: g_Kr = 0.096 nanoS per picoF
  i_Kr = g_Kr * sqrt(K_o / 5.4) * Xr1 * Xr2 * (V - E_K)
Component rapid_time_dependent_potassium_current_Xr1_gate
  values: Xr1 = 0
  xr1_inf = 1 / (1 + exp((-26 - V) / 7))
  alpha_xr1 = 450 / (1 + exp((-45 - V) / 10))
  beta_xr1 = 6 / (1 + exp((V + 30) / 11.5))
  tau_xr1 = 1 * alpha_xr1 * beta_xr1
  d(Xr1)/dtime = (xr1_inf - Xr1) / tau_xr1
Component rapid_time_dependent_potassium_current_Xr2_gate
  values: Xr2 = 1
  xr2_inf = 1 / (1 + exp((V + 88) / 24))
  alpha_xr2 = 3 / (1 + exp((-60 - V) / 20))
  beta_xr2 = 1.12 / (1 + exp((V - 60) / 20))
  tau_xr2 = 1 * alpha_xr2 * beta_xr2
  d(Xr2)/dtime = (xr2_inf - Xr2) / tau_xr2
Component slow_time_dependent_potassium_current
  values: g_Ks = 0.062 nanoS per picoF
  i_Ks = g_Ks * Xs^2 * (V - E_Ks)
Component slow_time_dependent_potassium_current_Xs_gate
  values: Xs = 0
  xs_inf = 1 / (1 + exp((-5 - V) / 14))
  alpha_xs = 1100 / sqrt(1 + exp((-10 - V) / 6))
  beta_xs = 1 / (1 + exp((V - 60) / 20))
  tau_xs = 1 * alpha_xs * beta_xs
  d(Xs)/dtime = (xs_inf - Xs) / tau_xs
Component fast_sodium_current
  values: g_Na = 14.838 nanoS per picoF
  i_Na = g_Na * m^3 * h * j * (V - E_Na)
Component fast_sodium_current_m_gate
  values: m = 0
  m_inf = 1 / (1 + exp((-56.86 - V) / 9.03))^2
  alpha_m = 1 / (1 + exp((-60 - V) / 5))
  beta_m = 0.1 / (1 + exp((V + 35) / 5)) + 0.1 / (1 + exp((V - 50) / 200))
  tau_m = 1 * alpha_m * beta_m
  d(m)/dtime = (m_inf - m) / tau_m
Component fast_sodium_current_h_gate
  values: h = 0.75
  h_inf = 1 / (1 + exp((V + 71.55) / 7.43))^2
  alpha_h = {0.057 * exp((-(V + 80)) / 6.8) if V < -40; otherwise 0}
  beta_h = {2.7 * exp(0.079 * V) + 310000 * exp(0.3485 * V) if V < -40; otherwise 0.77 / (0.13 * (1 + exp((V + 10.66) / (-11.1))))}
  tau_h = 1 / (alpha_h + beta_h)
  d(h)/dtime = (h_inf - h) / tau_h
Component fast_sodium_current_j_gate
  values: j = 0.75
  j_inf = 1 / (1 + exp((V + 71.55) / 7.43))^2
  alpha_j = {((-25428) * exp(0.2444 * V) - 6.948e-06 * exp((-0.04391) * V)) * (V + 37.78) / 1 / (1 + exp(0.311 * (V + 79.23))) if V < -40; otherwise 0}
  beta_j = {0.02424 * exp((-0.01052) * V) / (1 + exp((-0.1378) * (V + 40.14))) if V < -40; otherwise 0.6 * exp(0.057 * V) / (1 + exp((-0.1) * (V + 32)))}
  tau_j = 1 / (alpha_j + beta_j)
  d(j)/dtime = (j_inf - j) / tau_j
Component sodium_background_current
  values: g_bna = 0.00029 nanoS per picoF
  i_b_Na = g_bna * (V - E_Na)
Component L_type_Ca_current
  values: g_CaL = 0.000175 litre per farad second
  i_CaL = g_CaL * d * f * fCa * 4 * V * F^2 / (R * T) * (Ca_i * exp(2 * V * F / (R * T)) - 0.341 * Ca_o) / (exp(2 * V * F / (R * T)) - 1)
Component L_type_Ca_current_d_gate
  values: d = 0
  d_inf = 1 / (1 + exp((-5 - V) / 7.5))
  alpha_d = 1.4 / (1 + exp((-35 - V) / 13)) + 0.25
  beta_d = 1.4 / (1 + exp((V + 5) / 5))
  gamma_d = 1 / (1 + exp((50 - V) / 20))
  tau_d = 1 * alpha_d * beta_d + gamma_d
  d(d)/dtime = (d_inf - d) / tau_d
Component L_type_Ca_current_f_gate
  values: f = 1
  f_inf = 1 / (1 + exp((V + 20) / 7))
  tau_f = 1125 * exp((-(V + 27)^2) / 240) + 80 + 165 / (1 + exp((25 - V) / 10))
  d(f)/dtime = (f_inf - f) / tau_f
Component L_type_Ca_current_fCa_gate
  values: fCa = 1
  alpha_fCa = 1 / (1 + (Ca_i / 0.000325)^8)
  beta_fCa = 0.1 / (1 + exp((Ca_i - 0.0005) / 0.0001))
  gama_fCa = 0.2 / (1 + exp((Ca_i - 0.00075) / 0.0008))
  fCa_inf = (alpha_fCa + beta_fCa + gama_fCa + 0.23) / 1.46
  tau_fCa = 2
  d_fCa = (fCa_inf - fCa) / tau_fCa
  d(fCa)/dtime = {0 if 0.01 * d_fCa > 0 and V > -60; otherwise d_fCa}
Component calcium_background_current
  values: g_bca = 0.000592 nanoS per picoF
  i_b_Ca = g_bca * (V - E_Ca)
Component transient_outward_current
  values: g_to = 0.294 nanoS per picoF
  i_to = g_to * r * s * (V - E_K)
Component transient_outward_current_s_gate
  values: s = 1
  s_inf = 1 / (1 + exp((V + 20) / 5))
  tau_s = 85 * exp((-(V + 45)^2) / 320) + 5 / (1 + exp((V - 20) / 5)) + 3
  d(s)/dtime = (s_inf - s) / tau_s
Component transient_outward_current_r_gate
  values: r = 0
  r_inf = 1 / (1 + exp((20 - V) / 6))
  tau_r = 9.5 * exp((-(V + 40)^2) / 1800) + 0.8
  d(r)/dtime = (r_inf - r) / tau_r
Component sodium_potassium_pump_current
  values: P_NaK = 1.362 picoA per picoF, K_mk = 1 millimolar, K_mNa = 40 millimolar
  i_NaK = P_NaK * K_o / (K_o + K_mk) * Na_i / (Na_i + K_mNa) / (1 + 0.1245 * exp((-0.1) * V * F / (R * T)) + 0.0353 * exp((-V) * F / (R * T)))
Component sodium_calcium_exchanger_current
  values: K_NaCa = 1000 picoA per picoF, K_sat = 0.1, alpha = 2.5, gamma = 0.35, Km_Ca = 1.38 millimolar, Km_Nai = 87.5 millimolar
  i_NaCa = K_NaCa * (exp(gamma * V * F / (R * T)) * Na_i^3 * Ca_o - exp((gamma - 1) * V * F / (R * T)) * Na_o^3 * Ca_i * alpha) / ((Km_Nai^3 + Na_o^3) * (Km_Ca + Ca_o) * (1 + K_sat * exp((gamma - 1) * V * F / (R * T))))
Component calcium_pump_current
  values: g_pCa = 0.825 picoA per picoF, K_pCa = 0.0005 millimolar
  i_p_Ca = g_pCa * Ca_i / (Ca_i + K_pCa)
Component potassium_pump_current
  values: g_pK = 0.0146 nanoS per picoF
  i_p_K = g_pK * (V - E_K) / (1 + exp((25 - V) / 5.98))
Component calcium_dynamics
  values: Ca_i = 0.0002 millimolar, Ca_o = 2 millimolar, Ca_SR = 0.2 millimolar, g = 1, tau_g = 2 millisecond, a_rel = 0.016464 millimolar per millisecond, b_rel = 0.25 millimolar, c_rel = 0.008232 millimolar per millisecond, K_up = 0.00025 millimolar, V_leak = 8e-05 per millisecond, Vmax_up = 0.000425 millimolar per millisecond, Buf_c = 0.15 millimolar, K_buf_c = 0.001 millimolar, Buf_sr = 10 millimolar, K_buf_sr = 0.3 millimolar, V_sr = 0.001094 micrometre3
  i_rel = (a_rel * Ca_SR^2 / (b_rel^2 + Ca_SR^2) + c_rel) * d * g
  i_up = Vmax_up / (1 + K_up^2 / Ca_i^2)
  i_leak = V_leak * (Ca_SR - Ca_i)
  g_inf = {1 / (1 + (Ca_i / 0.00035)^6) if Ca_i < 0.00035; otherwise 1 / (1 + (Ca_i / 0.00035)^16)}
  d_g = (g_inf - g) / tau_g
  d(g)/dtime = {0 if 0.01 * d_g > 0 and V > -60; otherwise d_g}
  Ca_i_bufc = 1 / (1 + Buf_c * K_buf_c / (Ca_i + K_buf_c)^2)
  Ca_sr_bufsr = 1 / (1 + Buf_sr * K_buf_sr / (Ca_SR + K_buf_sr)^2)
  d(Ca_i)/dtime = Ca_i_bufc * (i_leak - i_up + i_rel - 1 * (i_CaL + i_b_Ca + i_p_Ca - 2 * i_NaCa) / (2 * 1 * V_c * F) * Cm)
  d(Ca_SR)/dtime = Ca_sr_bufsr * V_c / V_sr * (i_up - (i_rel + i_leak))
Component sodium_dynamics
  values: Na_i = 11.6 millimolar, Na_o = 140 millimolar
  d(Na_i)/dtime = (-1) * (i_Na + i_b_Na + 3 * i_NaK + 3 * i_NaCa) * Cm / (1 * V_c * F)
Component potassium_dynamics
  values: K_i = 138.3 millimolar, K_o = 5.4 millimolar
  d(K_i)/dtime = (-1) * (i_K1 + i_to + i_Kr + i_Ks + i_p_K + i_Stim - 2 * i_NaK) * Cm / (1 * V_c * F)
Component stimulus_protocol
  values: IstimStart = 100 millisecond, IstimEnd = 50000 millisecond, IstimAmplitude = -52 picoA per picoF, IstimPeriod = 1000 millisecond, IstimPulseDuration = 1 millisecond
  Istim = {IstimAmplitude if time >= IstimStart and time <= IstimEnd and time - IstimStart - floor((time - IstimStart) / IstimPeriod) * IstimPeriod <= IstimPulseDuration; otherwise 0}